GATOR2
Type: complex
Organism: Homo sapiens
Identifier: SIGNOR-C193
Members: SEC13, WDR59, SEH1L, WDR24, MIOS

Targets:
GATOR2 (complex) down-regulates the activity of GATOR1 (complex) by binding. PMID 23723238